A compound

Properties:
  Formula: C17H20N2O
  Exact mass: 268.1576
  Mol weight: 268.3535

Classification:
  Pesticides > Pesticides > Herbicides > Phenylurea herbicides

Name of this compound: Methyldymron
KEGG compound C18792

Cross-references:
  CAS: 42609-73-4
  PubChem: 124489466
  ChEBI: 81963
